Organism: Homo sapiens

Receptors in cell-cell communication lists:
- TFRC (Transferrin receptor protein 1): listed by LRdb, Ramilowski 2015, iTALK; putative

Ligand: MFI2